programmed necrosis (necrotic cell death)
Signalling relations curated in SPIKE. Organism: Homo sapiens.
necrotic cell death, PCD

- Upstream: PRKD1 activates (+) programmed necrosis by indirect. thru JNK activation [Eisenberg-Lerner 2007, PMID 17703233]